Caption: D. radiodurans TCA pathway. Triangles represent metabolites; rectangles represent non-significant proteins; octagons represent significantly changed proteins. Red = increased abundance proteins, blue = decreased abundance proteins of D. radiodurans exposed to microgravity during the parabolic flight.
Paper: Proteomic Response of Deinococcus radiodurans to Short-Term Real Microgravity during Parabolic Flight Reveals Altered Abundance of Proteins Involved in Stress Response and Cell Envelope Functions. Karlis Arturs Moors, et al. Life (Basel). 2022 Jan;12(1):23. PMC8779699, F4
Pathway figure: Proteomic Response of Deinococcus radiodurans to Short-Term Real Microgravity during Parabolic Flight Reveals Altered Abundance of Proteins Involved in Stress Response and Cell Envelope Functions
